Glycyrrhizin as a Nitric Oxide Regulator in Cancer Chemotherapy
Glycyrrhizin as a Nitric Oxide Regulator in Cancer Chemotherapy. Minsu Kim, et al. Cancers (Basel). 2021 Nov;13(22):5762. PMC8616433, F2

NO mechanism of synthesis and action. (a) NO is synthesized in the process of converting L-arginine to L-citrulline and is oxidized by NOS in the presence of O2 and NADPH. There are two major mechanisms of action of NO: cGMP dependent and cGMP independent. The NO/cGMP pathway induces relaxation of smooth muscle and inhibits platelet aggregation. In the cGMP independent pathway, some NO is converted into reactive nitrogen species (RNS). NO and RNS mediate post-translational protein modification (PTM) by S-nitrosylation and tyrosine nitration. (b) Synthesis of dinitrogen trioxide (N2O3) and peroxynitrite (ONOO−).
